Data on one enzyme class from the literature (BRENDA) (part 1 of 2)
Reaction: 5-methyltetrahydropteroyltri-L-glutamate + L-homocysteine = tetrahydropteroyltri-L-glutamate + L-methionine

Guest, J.R.; Friedman, S.; Foster, M.A.; Tejerina, G.; Woods, D.D. Transfer of the methyl group from N5-methyltetrahydrofolates to homocysteine in Escherichia coli (1964), Biochem. J., 92, 497-504.
Organisms: Escherichia coli, Escherichia coli B / ATCC 11303
Substrates and products: 5-methyltetrahydropteroyl-gamma-glutamyl-gamma-glutamylglutamate + L-homocysteine -> tetrahydropteroyl-gamma-glutamyl-gamma-glutamylglutamate + L-methionine [Escherichia coli, Escherichia coli B / ATCC 11303]; monoglutamate analog not used [Escherichia coli, Escherichia coli B / ATCC 11303]
Cofactors: vitamin-B12 independent enzyme [Escherichia coli]
Metals and ions: Mg2+ (required) [Escherichia coli]; Mn2+ (below 1 mM more effective than Mg2+, above 1 mM inhibitory) [Escherichia coli]; phosphate [Escherichia coli]
Inhibitors (-): Mn2+ (above 1 mM) [Escherichia coli]
pH optimum: 8.1 [Escherichia coli]
pH range: 6-8.7 (pH 6.0: about 70% of maximum activity, pH 8.7: about 90% of maximum activity) [Escherichia coli]

Gonzalez, J.C.; Banerjee, R.V.; Huang, S.; Sumner, J.S.; Matthews, R.G. Comparison of cobalamin-independent and cobalamin-dependent methionine synthases from Escherichia coli: two solutions to the same chemical problem (1992), Biochemistry, 31, 6045-6056.
Organisms: Escherichia coli
Cofactors: vitamin-B12 independent enzyme
Inhibitors (-): Chloromethyl ketones; iodoacetamide
Purification: rapid one-step purification

Zhou, Z.S.; Smith, A.E.; Matthews, R.G. L-Selenohomocysteine: One-step synthesis from L-selenomethionine and kinetic analysis as substrate for methionine synthases (2000), Bioorg. Med. Chem. Lett., 10, 2471-2475.
Organisms: Escherichia coli
Reaction and mechanism: 5-methyltetrahydropteroyltri-L-glutamate + L-homocysteine = tetrahydropteroyltri-L-glutamate + L-methionine (mechanism)
Substrates and products: S-adenosylmethionine + L-selenohomocysteine -> L-selenomethionine + S-adenosylhomocysteine (product: reaction catalyzed both by vitamin B12 dependent and independent enzyme)
KM: 0.016 mM for selenohomocysteine; 0.069 mM for homocysteine

Peariso, K.; Zhou, Z.S.; Smith, A.E.; Matthews, R.G.; Penner-Hahn, J.E. characterization of the zinc sites in cobalamin-independent and cobalamin-dependent methionine synthase using zinc and selenium X-ray absorption spectroscopy (2001), Biochemistry, 40, 987-993.
Organisms: Escherichia coli
Reaction and mechanism: 5-methyltetrahydropteroyltri-L-glutamate + L-homocysteine = tetrahydropteroyltri-L-glutamate + L-methionine mechanism
Metals and ions: Zn2+ characterization of zinc site

Madison, J.T. Sulphur metabolism. F. Enzymes involved in the synthesis of methionine (1990), Methods Plant Biochem., 3, 361-369.
Organisms: Daucus carota, Hordeum vulgare, Phaseolus sp., Pisum sativum, Spinacia oleracea
Reaction and mechanism: 5-methyltetrahydropteroyltri-L-glutamate + L-homocysteine = tetrahydropteroyltri-L-glutamate + L-methionine (final step in methionine synthesis) [Hordeum vulgare, Spinacia oleracea, Pisum sativum, Daucus carota, Phaseolus sp.]
Natural substrates and products: final step in methionine synthesis [Hordeum vulgare, Spinacia oleracea, Pisum sativum, Daucus carota, Phaseolus sp.]
Substrates and products: 5-methyltetrahydropteroyl-gamma-glutamyl-gamma-glutamylglutamate + L-homocysteine -> tetrahydropteroyl-gamma-glutamyl-gamma-glutamylglutamate + L-methionine [Hordeum vulgare, Spinacia oleracea, Pisum sativum, Daucus carota, Phaseolus sp.]; enzymes of higher plants can use the monoglutamate [Hordeum vulgare, Spinacia oleracea, Pisum sativum, Daucus carota, Phaseolus sp.]; most active with the polyglutamate forms of N5-methyltetrahydropteroylglutamate [Hordeum vulgare, Spinacia oleracea, Pisum sativum, Daucus carota, Phaseolus sp.]; N5-methyltetrahydropteroylmonoglutamate + L-homocysteine -> tetrahydropteroylmonoglutamate + L-methionine [Pisum sativum]; S-adenosylmethionine + homocysteine -> methionine + S-adenosylhomocysteine [Pisum sativum]; S-methylmethionine + homocysteine -> methionine [Pisum sativum]; S-methylmethionine + L-homocysteine -> ? [Phaseolus sp.]
Cofactors: vitamin-B12 independent enzyme [Hordeum vulgare, Spinacia oleracea, Pisum sativum, Daucus carota, Phaseolus sp.]; no requirement for a reducing system [Hordeum vulgare, Spinacia oleracea, Pisum sativum, Daucus carota, Phaseolus sp.]; no requirement for S-adenosylmethionine [Hordeum vulgare, Spinacia oleracea, Pisum sativum, Daucus carota, Phaseolus sp.]
Metals and ions: Mg2+ (stimulates) [Hordeum vulgare, Spinacia oleracea, Pisum sativum, Daucus carota, Phaseolus sp.]; phosphate [Hordeum vulgare, Spinacia oleracea, Pisum sativum, Daucus carota, Phaseolus sp.]
Inhibitors (-): methionine [Daucus carota, Hordeum vulgare, Phaseolus sp., Pisum sativum, Spinacia oleracea]
KM: 0.000026 mM for 5-methyltetrahydropteroylglutamate [Pisum sativum]; 0.0022 mM for S-methylmethionine [Pisum sativum]; 0.004 mM for S-adenosylmethionine [Pisum sativum]; 0.041 mM for homocysteine (cosubstrate S-methyl-L-methionine) [Phaseolus sp.]; 0.055 mM for S-methylmethionine [Phaseolus sp.]; 0.6 mM for homocysteine (cosubstrate 5-methyltetrahydropteroylglutamate) [Pisum sativum]
Localisation: chloroplast [Hordeum vulgare, Spinacia oleracea, Pisum sativum, Daucus carota, Phaseolus sp.]
Source tissue: root [Hordeum vulgare, Spinacia oleracea, Pisum sativum, Daucus carota, Phaseolus sp.]; seedling [Hordeum vulgare, Spinacia oleracea, Pisum sativum, Daucus carota, Phaseolus sp.]
pH optimum: 6.5 (5-methyltetrahydropteroylglutamate) [Pisum sativum]; 7.3 (L-methionine) [Pisum sativum]; 7.9 (L-methionine) [Phaseolus sp.]

Whitefield, C.D.; Steers, E.J.; Weissbach, H. Purification and properties of 5-methyltetrahydropteroyltriglutamate-homocysteine transmethylase (1970), J. Biol. Chem., 245, 390-401.
Organisms: Escherichia coli
Substrates and products: 5-methyltetrahydropteroyl-gamma-glutamyl-gamma-glutamylglutamate + L-homocysteine -> tetrahydropteroyl-gamma-glutamyl-gamma-glutamylglutamate + L-methionine; 5-methyltetrahydropteroyl-alpha-glutamate or 5-methyl-tetrahydropteroyl-alpha-glutamylglutamate cannot replace the triglutamate folate derivative as methyl donor
Cofactors: vitamin-B12 independent enzyme
Metals and ions: Mg2+ (stimulates); Mg2+ (at low phosphate concentration, 0.1 mM, the Mg2+-stimulation is 4.5fold, smaller stimulation at higher concentrations of phosphate); phosphate
Inhibitors (-): 5-methyltetrahydropteroyl-alpha-glutamate; EDTA (in absence of Mg2+); high ionic strength; Pteroyl-alpha-glutamylglutamic acid; Pteroyl-gamma-glutamyl-gamma-glutamylglutamic acid
KM: 0.0044 mM for 5-methyltetrahydropteroyltriglutamate
Specific activity: 2.5 µmol/min/mg
Localisation: soluble
Subunits: x * 50800, equilibrium sedimentation of carboxymethylated enzyme in 5 M guanidine-HCl
Molecular weight: 50800 Da (x * 50800, equilibrium sedimentation of carboxymethylated enzyme in 5 M guanidine-HCl); 84000 Da (equilibrium ultracentrifugation)
pH optimum: 7.5-7.8
pH range: 6-8.5

Taylor, R.T.; Weissbach, H. N5-Methyltetrahydrofolate-homocysteine methyltransferases (1973), The Enzymes, 3rd Ed. (Boyer, P. D. , ed. ), 9, 121-165.
Organisms: Auxenochlorella pyrenoidosa, Escherichia coli, Klebsiella aerogenes, Neurospora crassa, Saccharomyces cerevisiae, Salmonella enterica subsp. enterica serovar Typhimurium
Substrates and products: monoglutamate analog not used [Salmonella enterica subsp. enterica serovar Typhimurium, Escherichia coli, Saccharomyces cerevisiae, Neurospora crassa, Klebsiella aerogenes, Auxenochlorella pyrenoidosa]
Cofactors: vitamin-B12 independent enzyme [Salmonella enterica subsp. enterica serovar Typhimurium, Escherichia coli, Saccharomyces cerevisiae, Neurospora crassa, Klebsiella aerogenes, Auxenochlorella pyrenoidosa]
Metals and ions: Ca2+ (can replace Mg2+) [Salmonella enterica subsp. enterica serovar Typhimurium, Neurospora crassa, Klebsiella aerogenes, Auxenochlorella pyrenoidosa]; Mg2+ (stimulates) [Salmonella enterica subsp. enterica serovar Typhimurium, Escherichia coli, Neurospora crassa, Klebsiella aerogenes, Auxenochlorella pyrenoidosa]; Mg2+ (no stimulation) [Saccharomyces cerevisiae]; phosphate [Salmonella enterica subsp. enterica serovar Typhimurium, Escherichia coli, Saccharomyces cerevisiae, Neurospora crassa, Klebsiella aerogenes, Auxenochlorella pyrenoidosa]
Inhibitors (-): EDTA [Auxenochlorella pyrenoidosa, Escherichia coli, Klebsiella aerogenes, Neurospora crassa, Saccharomyces cerevisiae, Salmonella enterica subsp. enterica serovar Typhimurium]
Subunits: x * 50800, equilibrium sedimentation of carboxymethylated enzyme in 5 M guanidine-HCl [Escherichia coli]
Molecular weight: 50800 Da (x * 50800, equilibrium sedimentation of carboxymethylated enzyme in 5 M guanidine-HCl) [Escherichia coli]; 75000 Da (gel filtration, sedimentation data) [Saccharomyces cerevisiae]; 84000 Da (equilibrium ultracentrifugation) [Escherichia coli]
pH optimum: 6.6-7.6 [Saccharomyces cerevisiae]; 7.5-7.8 [Escherichia coli]

Salem, A.R.; Pattison, J.R.; Foster, M.A. Folic acid and the methylation of homocysteine by Bacillus subtilis (1972), Biochem. J., 126, 993-1004.
Organisms: Bacillus subtilis
Cofactors: vitamin-B12 independent enzyme

Burton, E.; Sakami, W. Methionine synthesis (Yeast) (1971), Methods Enzymol., 17B, 388-392.
Organisms: Saccharomyces cerevisiae
Cofactors: vitamin-B12 independent enzyme
Metals and ions: phosphate
Inhibitors (-): EDTA
KM: 0.022 mM for L-homocysteine; 0.4 mM for 5-methyltetrahydropteroyltriglutamate
Specific activity: 0.24 µmol/min/mg
Molecular weight: 75000 Da (gel filtration, sedimentation data)
pH optimum: 6.6-7.6
Temperature optimum: 57 °C
Storage: -20°C, stable

Chu, J.; Shoeman, R.; Hart, J.; Coleman, T.; Mazaitis, A.; Kelker, N.; Brot, N.; Weissbach, H. Cloning and expression of the metE gene in Escherichia coli (1985), Arch. Biochem. Biophys., 239, 467-474.
Organisms: Escherichia coli
Reaction and mechanism: 5-methyltetrahydropteroyltri-L-glutamate + L-homocysteine = tetrahydropteroyltri-L-glutamate + L-methionine (final step in methionine synthesis)
Natural substrates and products: final step in methionine synthesis
Cofactors: vitamin-B12 independent enzyme

Burton, E.G.; Metzenberg, R.L. Regulation of methionine biosythesis in Neurospora crassa (1975), Arch. Biochem. Biophys., 168, 219-229.
Organisms: Neurospora crassa
Cofactors: vitamin-B12 independent enzyme
Specific activity: 999 µmol/min/mg (specific activity after growth in different media)

Eichel, J.; Gonzalez, J.C.; Hotze, M.; Matthews, R.G.; Schroeder, J. Vitamin-B12-independent methionine synthase from a higher plant (Catharanthus roseus). Molecular characterization, regulation, heterologous expression, and enzyme properties (1995), Eur. J. Biochem., 230, 1053-1058.
Organisms: Catharanthus roseus
Substrates and products: 5-methyltetrahydropteroyl-gamma-glutamyl-gamma-glutamylglutamate + L-homocysteine -> tetrahydropteroyl-gamma-glutamyl-gamma-glutamylglutamate + L-methionine
Cofactors: no requirement for phosphate or magnesium; vitamin-B12 independent enzyme; no requirement for S-adenosylmethionine
KM: 0.01 mM for L-homocysteine (or less); 0.028 mM for 5-methyltetrahydropteroyl-gamma-glutamyl-gamma-glutamylglutamate
Localisation: cytosol
Subunits: x * 85000, deduced from DNA sequence, SDS-PAGE of recombinant protein
Molecular weight: 85000 Da (x * 85000, deduced from DNA sequence, SDS-PAGE of recombinant protein)

Gonzalez, J.C.; Peariso, K.; Penner-Hahn, J.E.; Matthews, R.G. Cobalamin-independent methionine synthase from Escherichia coli: A zinc metalloenzyme (1996), Biochemistry, 35, 12228-12234.
Organisms: Escherichia coli
Metals and ions: Zn2+ (1 equivalent per subunit)
Variants: C726S (mutant does not contain zinc, no activity, probably due to lack of zinc)

Zeh, M.; Leggewie, G.; Hoefgen, R.; Hesse, H. Cloning and characterization of a cDNA encoding a cobalamin-independent methionine synthase from potato (Solanum tuberosum L.) (2002), Plant Mol. Biol., 48, 255-265.
Organisms: Solanum tuberosum
Localisation: cytosol
Source tissue: flower

Burton, E.G.; Sakami, W. The formation of methionine from the monoglutamate form of methyltetrahydrofolate by higher plants (1969), Biochem. Biophys. Res. Commun., 36, 228-234.
Organisms: Phaseolus vulgaris
Substrates and products: 5-methyltetrahydropteroyl-gamma-glutamyl-gamma-glutamylglutamate + L-homocysteine -> tetrahydropteroyl-gamma-glutamyl-gamma-glutamylglutamate + L-methionine; 5-methyltetrahydropteroylmonoglutamate + L-homocysteine -> tetrahydropteroylmonoglutamate + L-methionine
Cofactors: vitamin-B12 independent enzyme; no requirement for a reducing system; no requirement for S-adenosylmethionine

Eckermann, C.; Eichel, J.; Schroder, J. Plant methionine synthase: new insights into properties and expression (2000), Biol. Chem., 381, 695-703.
Organisms: Catharanthus roseus
Substrates and products: 5-methyltetrahydropteroyl-gamma-glutamyl-gamma-glutamylglutamate + L-homocysteine -> tetrahydropteroyl-gamma-glutamyl-gamma-glutamylglutamate + L-methionine; 5-methyltetrahydropteroylmonoglutamate + L-homocysteine -> tetrahydropteroylmonoglutamate + L-methionine
Metals and ions: Mg2+ (no stimulation); phosphate; Zn2+
KM: 0.08 mM for 5-methyltetrahydropteroyl-gamma-glutamyl-gamma-glutamylglutamate; 0.35 mM for 5-methyltetrahydropteroylmonoglutamate
Source tissue: cell culture; cotyledon; hypocotyl; seedling (low activity)
Subunits: monomer (1 * 85000, SDS-PAGE, recombinant enzyme)
Molecular weight: 85000 Da (gel filtration, recombinant enzyme)

Huang, L.; Li, D.Y.; Wang, S.X.; Zhang, S.M.; Chen, J.H.; Wu, X.F. Cloning and identification of methionine synthase gene from Pichia pastoris (2005), Acta Biochim. Biophys. Sin., 37, 371-378.
Organisms: Komagataella pastoris
Metals and ions: Zinc (enzyme contains zinc)
Cloning: homologous expression and heterologous expression in Saccharomyces cerevisiae

Ferrer, J.L.; Ravanel, S.; Robert, M.; Dumas, R. Crystal structures of cobalamin-independent methionine synthase complexed with zinc, homocysteine, and methyltetrahydrofolate (2004), J. Biol. Chem., 279, 44235-44238.
Organisms: Arabidopsis thaliana
Inhibitors (-): Zinc (His647, Cys649 and Cys733 are involved in zinc coordination. Addition of L-homocysteine leads to reorganization of the zinc binding site with a stronger coordination to Cys649, Cys733, and a water molecule)
Crystal structure: cocrystallization with L-homocysteine or met and ternary complexes with folate substrates, sitting drop method

Hondorp, E.R.; Matthews, R.G. Oxidative stress inactivates cobalamin-independent methionine synthase (MetE) in Escherichia coli (2004), PLoS Biol., 2, 1738-1753.
Organisms: Escherichia coli
Inhibitors (-): GSSG (inactivates by glutathionylation at Cys645)
Oxidation stability: oxidative stress inactivates the enzyme

Pejchal, R.; Ludwig, M.L. Cobalamin-independent methionine synthase (MetE): a face-to-face double barrel that evolved by gene duplication (2005), PLoS Biol., 3, 254-265.
Organisms: Thermotoga maritima
Metals and ions: Zinc (required for activation and binding of L-homocysteine)
Crystal structure: an unusual-barrel structure in which the active site lies between the tops of the two (betaalpha)8 barrels

Fu, T.M.; Zhang, X.Y.; Li, L.F.; Liang, Y.H.; Su, X.D. Preparation, crystallization and preliminary X-ray analysis of the methionine synthase (MetE) from Streptococcus mutans (2006), Acta Crystallogr. Sect. F, 62, 984-985.
Organisms: Streptococcus mutans
Substrates and products: N5-methyltetrahydropteroylmonoglutamate + L-homocysteine -> tetrahydropteroylmonoglutamate + L-methionine
Molecular weight: 80000 Da (SDS-PAGE)
pI: 5.4 (calculated from sequence of cDNA)
Crystal structure: hanging drop vapour diffusion method
Cloning: expressed in Escherichia coli BL21 (DE3) cells
Purification: Ni2+-chelating chromatography, and S200 gel filtration

Suliman, H.S.; Sawyer, G.M.; Appling, D.R.; Robertus, J.D. Purification and properties of cobalamin-independent methionine synthase from Candida albicans and Saccharomyces cerevisiae (2005), Arch. Biochem. Biophys., 441, 56-63.
Organisms: Candida albicans, Saccharomyces cerevisiae
Substrates and products: 5-methyltetrahydropteroyl-gamma-glutamyl-gamma-glutamyl-gamma-glutamylglutamate + L-homocysteine -> tetrahydropteroyl-gamma-glutamyl-gamma-glutamyl-gamma-glutamylglutamate + L-methionine [Saccharomyces cerevisiae, Candida albicans]; 5-methyltetrahydropteroyl-gamma-glutamyl-gamma-glutamylglutamate + L-homocysteine -> tetrahydropteroyl-gamma-glutamyl-gamma-glutamylglutamate + L-methionine [Saccharomyces cerevisiae, Candida albicans]; 5-methyltetrahydropteroyl-gamma-glutamyl-gamma-glutamylglutamate + L-homocysteine <=> tetrahydropteroyl-gamma-glutamyl-gamma-glutamylglutamate + L-methionine [Saccharomyces cerevisiae, Candida albicans]; 5-methyltetrahydropteroyl-gamma-glutamylglutamate + L-homocysteine -> tetrahydropteroyl-gamma-glutamylglutamate + L-methionine [Saccharomyces cerevisiae, Candida albicans]; 5-methyltetrahydropteroyltri-L-glutamate + L-homocysteine -> tetrahydropteroyltri-L-glutamate + L-methionine [Saccharomyces cerevisiae, Candida albicans]; does not use 5-methyltetrahydropteroylglutamate as a substrate [Saccharomyces cerevisiae, Candida albicans]
Cofactors: vitamin-B12 independent enzyme [Saccharomyces cerevisiae, Candida albicans]
KM: 0.013 mM for L-homocysteine (in 50 mM potassium phosphate (pH 7.2), 50 mM Tris-Cl (pH 7.2) containing 0.1 mM MgSO4, 10 mM dithiothreitol and 2 mM L-homocysteine at 37°C) [Saccharomyces cerevisiae]; 0.014 mM for L-homocysteine (in 50 mM potassium phosphate (pH 7.2), 50 mM Tris-Cl (pH 7.2) containing 0.1 mM MgSO4, 10 mM dithiothreitol and 2 mM L-homocysteine at 37°C) [Candida albicans]; 0.084 mM for 5-methyltetrahydropteroyl-gamma-glutamyl-gamma-glutamylglutamate (in 50 mM potassium phosphate (pH 7.2), 50 mM Tris-Cl (pH 7.2) containing 0.1 mM MgSO4, 10 mM dithiothreitol and 2 mM L-homocysteine at 37°C) [Saccharomyces cerevisiae]; 0.094 mM for 5-methyltetrahydropteroyl-gamma-glutamyl-gamma-glutamyl-gamma-glutamylglutamate (in 50 mM potassium phosphate (pH 7.2), 50 mM Tris-Cl (pH 7.2) containing 0.1 mM MgSO4, 10 mM dithiothreitol and 2 mM L-homocysteine at 37°C) [Saccharomyces cerevisiae]; 0.109 mM for 5-methyltetrahydropteroyl-gamma-glutamylglutamate (in 50 mM potassium phosphate (pH 7.2), 50 mM Tris-Cl (pH 7.2) containing 0.1 mM MgSO4, 10 mM dithiothreitol and 2 mM L-homocysteine at 37°C) [Saccharomyces cerevisiae]; 0.113 mM for 5-methyltetrahydropteroyl-gamma-glutamylglutamate (in 50 mM potassium phosphate (pH 7.2), 50 mM Tris-Cl (pH 7.2) containing 0.1 mM MgSO4, 10 mM dithiothreitol and 2 mM L-homocysteine at 37°C) [Candida albicans]; 0.12 mM for 5-methyltetrahydropteroyl-gamma-glutamyl-gamma-glutamyl-gamma-glutamylglutamate (in 50 mM potassium phosphate (pH 7.2), 50 mM Tris-Cl (pH 7.2) containing 0.1 mM MgSO4, 10 mM dithiothreitol and 2 mM L-homocysteine at 37°C) [Candida albicans]; 0.129 mM for 5-methyltetrahydropteroyl-gamma-glutamyl-gamma-glutamylglutamate (in 50 mM potassium phosphate (pH 7.2), 50 mM Tris-Cl (pH 7.2) containing 0.1 mM MgSO4, 10 mM dithiothreitol and 2 mM L-homocysteine at 37°C) [Candida albicans]
kcat: 0.283 s-1 for 5-methyltetrahydropteroyl-gamma-glutamylglutamate (in 50 mM potassium phosphate (pH 7.2), 50 mM Tris-Cl (pH 7.2) containing 0.1 mM MgSO4, 10 mM dithiothreitol and 2 mM L-homocysteine at 37°C) [Saccharomyces cerevisiae]; 0.33 s-1 for L-homocysteine (in 50 mM potassium phosphate (pH 7.2), 50 mM Tris-Cl (pH 7.2) containing 0.1 mM MgSO4, 10 mM dithiothreitol and 2 mM L-homocysteine at 37°C) [Saccharomyces cerevisiae]; 0.35 s-1 for 5-methyltetrahydropteroyl-gamma-glutamylglutamate (in 50 mM potassium phosphate (pH 7.2), 50 mM Tris-Cl (pH 7.2) containing 0.1 mM MgSO4, 10 mM dithiothreitol and 2 mM L-homocysteine at 37°C) [Candida albicans]; 0.4 s-1 for 5-methyltetrahydropteroyl-gamma-glutamyl-gamma-glutamylglutamate (in 50 mM potassium phosphate (pH 7.2), 50 mM Tris-Cl (pH 7.2) containing 0.1 mM MgSO4, 10 mM dithiothreitol and 2 mM L-homocysteine at 37°C) [Candida albicans]; 0.417 s-1 for L-homocysteine (in 50 mM potassium phosphate (pH 7.2), 50 mM Tris-Cl (pH 7.2) containing 0.1 mM MgSO4, 10 mM dithiothreitol and 2 mM L-homocysteine at 37°C) [Candida albicans]; 0.417 s-1 for 5-methyltetrahydropteroyl-gamma-glutamyl-gamma-glutamyl-gamma-glutamylglutamate (in 50 mM potassium phosphate (pH 7.2), 50 mM Tris-Cl (pH 7.2) containing 0.1 mM MgSO4, 10 mM dithiothreitol and 2 mM L-homocysteine at 37°C) [Candida albicans]; 0.533 s-1 for 5-methyltetrahydropteroyl-gamma-glutamyl-gamma-glutamylglutamate (in 50 mM potassium phosphate (pH 7.2), 50 mM Tris-Cl (pH 7.2) containing 0.1 mM MgSO4, 10 mM dithiothreitol and 2 mM L-homocysteine at 37°C) [Saccharomyces cerevisiae]; 0.6 s-1 for 5-methyltetrahydropteroyl-gamma-glutamyl-gamma-glutamyl-gamma-glutamylglutamate (in 50 mM potassium phosphate (pH 7.2), 50 mM Tris-Cl (pH 7.2) containing 0.1 mM MgSO4, 10 mM dithiothreitol and 2 mM L-homocysteine at 37°C) [Saccharomyces cerevisiae]
Specific activity: 29.3 units/mg specific activity for 5-methyltetrahydropteroyl-gamma-glutamyl-gamma-glutamylglutamate after 5.6fold purification, in 50 mM potassium phosphate (pH 7.2), 50 mM Tris-Cl (pH 7.2) containing 0.1 mM MgSO4, 10 mM dithiothreitol and 2 mM L-homocysteine at 37°C [Saccharomyces cerevisiae]; 42.11 units/mg specific activity for 5-methyltetrahydropteroyl-gamma-glutamyl-gamma-glutamylglutamate after 11.7fold purification, in 50 mM potassium phosphate (pH 7.2), 50 mM Tris-Cl (pH 7.2) containing 0.1 mM MgSO4, 10 mM dithiothreitol and 2 mM L-homocysteine at 37°C [Candida albicans]
Cloning: expressed in Saccharomyces cerevisiae strain DAY4.1 [Saccharomyces cerevisiae, Candida albicans]
Purification: DEAE Sepharose column chromatography [Candida albicans]; HiTrap heparin column chromatography [Saccharomyces cerevisiae]

Taurog, R.E.; Jakubowski, H.; Matthews, R.G. Synergistic, random sequential binding of substrates in cobalamin-independent methionine synthase (2006), Biochemistry, 45, 5083-5091.
Organisms: Escherichia coli, Escherichia coli pJG816
Substrates and products: 5-methyltetrahydropteroyl-gamma-glutamyl-gamma-glutamylglutamate + L-homocysteine -> tetrahydropteroyl-gamma-glutamyl-gamma-glutamylglutamate + L-methionine [Escherichia coli, Escherichia coli pJG816]
Cofactors: vitamin B12 independent enzyme [Escherichia coli]
kcat: 0.12 s-1 for 5-methyltetrahydropteroyl-gamma-glutamyl-gamma-glutamylglutamate (at 25°C) [Escherichia coli]
Cloning: expressed in Escherichia coli strain K-12 [Escherichia coli]
Purification: DEAE column chromatography [Escherichia coli]

Taurog, R.E.; Matthews, R.G. Activation of methyltetrahydrofolate by cobalamin-independent methionine synthase (2006), Biochemistry, 45, 5092-5102.
Organisms: Escherichia coli
Substrates and products: 5-methyltetrahydropteroyl-gamma-glutamyl-gamma-glutamylglutamate + L-homocysteine -> tetrahydropteroyl-gamma-glutamyl-gamma-glutamylglutamate + L-methionine
Cofactors: vitamin-B12 independent enzyme

Pejchal, R.; Ludwig, M.L. Cobalamin-independent methionine synthase (MetE): a face-to-face double barrel that evolved by gene duplication (2005), PLoS Biol., 3, e31.
Organisms: Arabidopsis thaliana, Escherichia coli, Saccharomyces cerevisiae, Thermotoga maritima
Substrates and products: 5-methyltetrahydropteroyl-gamma-glutamyl-gamma-glutamylglutamate + L-homocysteine -> tetrahydropteroyl-gamma-glutamyl-gamma-glutamylglutamate + L-methionine [Thermotoga maritima, Arabidopsis thaliana, Escherichia coli, Saccharomyces cerevisiae]
Cofactors: vitamin-B12 independent enzyme [Arabidopsis thaliana, Saccharomyces cerevisiae]; vitamin B12-independent enzyme [Thermotoga maritima, Escherichia coli]
Metals and ions: Zn2+ (requires zinc for activity) [Thermotoga maritima, Arabidopsis thaliana, Escherichia coli, Saccharomyces cerevisiae]
Crystal structure: vapor batch (microbatch) method using 25% poly(ethylene glycol) 4000, 0.2 M ammonium sulfate, and 0.1 M sodium acetate (pH 4.6) [Thermotoga maritima]
Cloning: expressed in Escherichia coli BL21(DE3)Star cells [Thermotoga maritima]
Purification: Zn(II)-NTA column chromatography [Thermotoga maritima]

Hondorp, E.R.; Matthews, R.G. Oxidation of cysteine 645 of cobalamin-independent methionine synthase causes a methionine limitation in Escherichia coli (2009), J. Bacteriol., 191, 3407-3410.
Organisms: Escherichia coli
Substrates and products: 5-methyltetrahydropteroyl-tri-L-glutamate + L-homocysteine -> tetrahydropteroyl-tri-L-glutamate + L-methionine
Inhibitors (-): Diamide
Variants: C645A (the mutation confers resistance to diamide when cells are grown in media lacking methionine, but not when cells are grown in the presence of methionine, cysteine 645 serves to modulate the activity of MetE in vivo in response to disulfide stress)
Cloning: expressed in Escherichia coli strain MTD23

Gonzalez-Verdejo, C.; Die, J.; Nadal, S.; Di Pietro, A.; Barandiaran, X.; Cubero, J.; Roman, B. Isolation and expression analysis of a cobalamin-independent methionine synthase gene from the parasitic plant Orobanche ramosa (2008), Sci. Hortic., 116, 337-341.
Organisms: Phelipanche ramosa
Expression: down-regulated (the MET1gene is downregulated 2.4fold referred to germinated seeds in response to sucrose)
Source tissue: flower (highest expression in flowers); root tubercle; seed

Fu, T.M.; Almqvist, J.; Liang, Y.H.; Li, L.; Huang, Y.; Su, X.D. Crystal structures of cobalamin-independent methionine synthase (MetE) from Streptococcus mutans: a dynamic zinc-inversion model (2011), J. Mol. Biol., 412, 688-697.
Organisms: Streptococcus mutans
Metals and ions: Zn2+
Subunits: monomer (gel filtration)
pH optimum: 6.5 (0.155 micromol/min/mg, at pH 6.0: 0.152 micromol/min/mg, at pH 7.0: 0.148 micromol/min/mg, at pH 4.6: 0.0096 micromol/min/mg, at pH 9.0: 0.119 micromol/min/mg)
pH range: 4.6-9 (at pH 4.6: 0.0096 micromol/min/mg, at pH 6.5: 0.155 micromol/min/mg, at pH 9.0: 0.119 micromol/min/mg)
Crystal structure: hanging-drop vapor diffusion method
Cloning: expressed in Escherichia coli BL21(DE3)
Purification: immobilized metal ion affinity chromatography (Ni2+), gel fitration

Fujiwara, K.; Taguchi, H. Mechanism of methionine synthase overexpression in chaperonin-depleted Escherichia coli (2012), Microbiology, 158, 917-924.
Organisms: Escherichia coli
Expression: dramatically induced by GroE depletion (up-regulated)

Mordukhova, E.A.; Pan, J.G. Evolved cobalamin-independent methionine synthase (MetE) improves the acetate and thermal tolerance of Escherichia coli (2013), Appl. Environ. Microbiol., 79, 7905-7915.
Organisms: Escherichia coli
Variants: V39A/R46C/T106I/K713E (mutant confers accelerated growth in the Escherichia coli K-12 WE strain in the presence of acetate. Strains harboring acetate-tolerant MetE mutants are less inhibited by homocysteine in L-isoleucine-enriched medium. The acetate-tolerant MetE mutants stimulate the growth of the host strain at elevated temperatures of 44 and 45°C. The mutant MetE enzymes display a reduced melting temperature but an enhanced in vivo stability); V39A/R46C/T106I/K713E/C645A (C645A mutation additionally improves acetate tolerance. Strains harboring acetate-tolerant MetE mutants are less inhibited by homocysteine in L-isoleucine-enriched medium. The acetate-tolerant MetE mutants stimulate the growth of the host strain at elevated temperatures of 44 and 45°C. The mutant MetE enzymes display a reduced melting temperature but an enhanced in vivo stability)
Thermal stability: 48.5 °C (melting temperature, mutant V39A/R46C/T106I/K713E/C645A); 51.3 °C (melting temperature, mutant V39A/R46C/T106I/K713E); 54.7 °C (melting temperature, wild-type)

Yang, Q.; Li, Y.; Yang, H.; Rang, J.; Tang, S.; He, L.; Li, L.; Ding, X.; Xia, L. Proteomic insights into metabolic adaptation to deletion of metE in Saccharopolyspora spinosa (2015), Appl. Microbiol. Biotechnol., 99, 8629-8641.
Organisms: Saccharopolyspora spinosa
Function: physiological function (deletion of MetE gene results in a rapid growth and glucose utilisation rate and almost loss of spinosad production. A total of 1440 genes are differentially expressed in wild-type and MetE mutant strains. The differentially expressed enzymes are mainly involved in primary metabolism and genetic information processing)

Ubhi, D.K.; Robertus, J.D. The cobalamin-independent methionine synthase enzyme captured in a substrate-induced closed conformation (2015), J. Mol. Biol., 427, 901-909.
Organisms: Candida albicans, Candida albicans ATCC MYA-2876
Substrates and products: 5-methyltetrahydropteroyl-gamma-glutamyl-gamma-glutamylglutamate + L-homocysteine -> tetrahydropteroyl-gamma-glutamyl-gamma-glutamylglutamate + L-methionine [Candida albicans, Candida albicans ATCC MYA-2876]
KM: 0.025 mM for L-homocysteine (37°C, pH not specified in the publication) [Candida albicans]; 0.087 mM for 5-methyltetrahydropteroyl-gamma-glutamyl-gamma-glutamylglutamate (37°C, pH not specified in the publication) [Candida albicans]
kcat: 0.45 s-1 for L-homocysteine (37°C, pH not specified in the publication) [Candida albicans]; 0.49 s-1 for 5-methyltetrahydropteroyl-gamma-glutamyl-gamma-glutamylglutamate (37°C, pH not specified in the publication) [Candida albicans]
Variants: N126A (13% of wild-type activity) [Candida albicans]; Y660A (no residual activity) [Candida albicans]; Y660F (93% of wild-type activity) [Candida albicans]; Y660Q (14% of wild-type activity) [Candida albicans]
Crystal structure: binding of L-homocysteine or methionine results in conformational rearrangements at the amino acid binding pocket, moving the catalytic zinc into position to activate the thiol group. Active-site residues Asn126 and Tyr660 play key roles in catalysis [Candida albicans]
Application: analysis (development of a robust fluorescence-based activity assay suitable for high-throughput screening) [Candida albicans]

Enzyme: EC 2.1.1.14: 5-methyltetrahydropteroyltriglutamate-homocysteine S-methyltransferase.
Class: Transferases > Transferring one-carbon groups > Methyltransferases
Synonyms: 5-methyltetrahydropteroyltriglutamate-homocysteine methyltransferase, AtMetE, cobalamin-independent methionine synthase, cobalamin-independent methionine synthase (MetE), homocysteine methylase, MET1, Met6, Met6p, MetE, methionine synthase MetE, methyltetrahydropteroylpolyglutamate:homocysteine methyltransferase, methyltransferase, tetrahydropteroylglutamate-homocysteine transmethylase, PpMetE, tetrahydropteroyltriglutamate methyltransferase, TM1286
BRENDA pathways: methionine metabolism
KEGG pathways: Biosynthesis of secondary metabolites; Cysteine and methionine metabolism; One carbon pool by folate; Selenocompound metabolism
MetaCyc pathways: L-methionine biosynthesis I; L-methionine biosynthesis II; L-methionine biosynthesis III; L-methionine salvage from L-homocysteine; S-adenosyl-L-methionine salvage I; S-adenosyl-L-methionine salvage II; S-methyl-L-methionine cycle; folate transformations I; folate transformations II (plants); folate transformations III (E. coli); seleno-amino acid biosynthesis (plants)
Madison 1990, Protein: carrot [Daucus carota]; barley [Hordeum vulgare]; bean [Phaseolus sp.]; pea, 2 enzyme forms: a 5-methyltetrahydropteroylglutamate dependent enzyme and a S-methylmethionine dependent enzyme [Pisum sativum]; spinach [Spinacia oleracea]
Whitefield 1970, Protein: K12
Zeh 2002, Protein: potato
Burton 1969, Protein: green string bean
Huang 2005, Protein: Q6GYJ7
Huang 2005, Names used: PpMetE
Ferrer 2004, Names used: AtMetE; cobalamin-independent methionine synthase
Hondorp 2004, Names used: cobalamin-independent methionine synthase; MetE
Pejchal 2005a, Names used: cobalamin-independent methionine synthase; MetE
Fu 2006, Names used: MetE
Suliman 2005, Names used: cobalamin-independent methionine synthase [Saccharomyces cerevisiae, Candida albicans]; Met6p [Saccharomyces cerevisiae, Candida albicans]
Taurog 2006a, Names used: cobalamin-independent methionine synthase [Escherichia coli]; MetE [Escherichia coli]
Taurog 2006b, Names used: cobalamin-independent methionine synthase; MetE
Pejchal 2005b, Protein: MS1 (O50008) [Arabidopsis thaliana]; metE (P25665) [Escherichia coli]; MET6 (P05694) [Saccharomyces cerevisiae]; metE (Q9X112) [Thermotoga maritima]
Pejchal 2005b, Names used: 5-methyltetrahydropteroyltriglutamate-homocysteine methyltransferase [Thermotoga maritima, Arabidopsis thaliana, Escherichia coli, Saccharomyces cerevisiae]; cobalamin-independent methionine synthase [Thermotoga maritima, Arabidopsis thaliana, Escherichia coli, Saccharomyces cerevisiae]; MetE [Thermotoga maritima, Arabidopsis thaliana, Escherichia coli, Saccharomyces cerevisiae]; TM1286 [Thermotoga maritima, Arabidopsis thaliana, Escherichia coli, Saccharomyces cerevisiae]
Hondorp 2009, Names used: cobalamin-independent methionine synthase; MetE
Gonzalez-Verdejo 2008, Protein: met1 (B2VQE0) (Hemp broomrape)
Gonzalez-Verdejo 2008, Names used: cobalamin-independent methionine synthase; MET1
Fu 2011, Protein: metE (Q8CWX6)
Fu 2011, Names used: cobalamin-independent methionine synthase (MetE)
Fujiwara 2012, Names used: methionine synthase MetE
Mordukhova 2013, Protein: metE (P25665)
Mordukhova 2013, Names used: MetE
Ubhi 2015a, Protein: MET6 (P82610) [Candida albicans, Candida albicans ATCC MYA-2876]
Ubhi 2015a, Names used: Met6 [Candida albicans]